Pathway figure: Advances of the STAT3 signaling pathways involving breast cancer metastasis
Paper: Role of STAT3 signaling pathway in breast cancer. Jia-hui Ma, et al. Cell Commun Signal. 2020;18:33. PMC7048131, F4
Possible Homo sapiens genes, matched automatically to the figure's text: WWOX, OSM, KLF11, MEST, ARHGAP24, GRAMD1B, STAT3, PIM1, TFEB, SMAD3, VASP, RHOU, MMP2, MMP9

Caption: Advances of the STAT3 signaling pathways involving breast cancer metastasis. Classical IL-6/JAK/STAT3 pathways activate the transcription of MMP2, MMP9, Twist, Snail, Slug and vimentin to promote breast cancer metastasis, which can be suppressed by MEST and activated by GRAMD1B. Wwox can inhibit the binding of IL-6 and IL-6R/gp130. IL-11 and KLF-11 can also activate STAT3 to promote breast cancer metastasis by binding to their receptors. ARHGAP24, MUC1-C, NPRA and OSM-mediated SMAD3 function to upregulate the phosphorylation of STAT3. Estrogen related receptor alpha (ERR-α) can be transcriptionally activated by STAT3 and promote breast cancer metastasis. Phosphorylated STAT3 induces the activation of VASP to inhibit the metastasis of breast cancer, whereas PIM1 induced by phosphorylated STAT3 may have the opposite effect. The combination of phosphorylated STAT3 and RhoU inhibits breast cancer metastasis. Additionally, TFEB can activate the phosphorylation of STAT3 and AKT to promote breast cancer metastasis
